Equation: N(4)-(alpha-D-Glc-(1->2)-alpha-D-Glc-(1->3)-alpha-D-Glc-(1->3)-alpha-D-Man-(1->2)-alpha-D-Man-(1->2)-alpha-D-Man-(1->3)-[alpha-D-Man-(1->2)-alpha-D-Man-(1->3)-[alpha-D-Man-(1->2)-alpha-D-Man-(1->6)]-alpha-D-Man-(1->6)]-beta-D-Man-(1->4)-beta-D-GlcNAc-(1->4)-beta-D-GlcNAc)-L-asparaginyl-[protein] + H2O = N(4)-(alpha-D-Glc-(1->3)-alpha-D-Glc-(1->3)-alpha-D-Man-(1->2)-alpha-D-Man-(1->2)-alpha-D-Man-(1->3)-[alpha-D-Man-(1->2)-alpha-D-Man-(1->3)-[alpha-D-Man-(1->2)-alpha-D-Man-(1->6)]-alpha-D-Man-(1->6)]-beta-D-Man-(1->4)-beta-D-GlcNAc-(1->4)-beta-D-GlcNAc)-L-asparaginyl-[protein] + beta-D-glucose
Participants:
- N(4)-(alpha-D-Glc-(1->2)-alpha-D-Glc-(1->3)-alpha-D-Glc-(1->3)-alpha-D-Man-(1->2)-alpha-D-Man-(1->2)-alpha-D-Man-(1->3)-[alpha-D-Man-(1->2)-alpha-D-Man-(1->3)-[alpha-D-Man-(1->2)-alpha-D-Man-(1->6)]-alpha-D-Man-(1->6)]-beta-D-Man-(1->4)-beta-D-GlcNAc-(1->4)-beta-D-GlcNAc)-L-asparaginyl-[protein]: GENERIC:12806; reactive part N(4)-(alpha-D-Glc-(1->2)-alpha-D-Glc-(1->3)-alpha-D-Glc-(1->3)-alpha-D-Man-(1->2)-alpha-D-Man-(1->2)-alpha-D-Man-(1->3)-[alpha-D-Man-(1->2)-alpha-D-Man-(1->3)-[alpha-D-Man-(1->2)-alpha-D-Man-(1->6)]-alpha-D-Man-(1->6)]-beta-D-Man-(1->4)-beta-D-GlcNAc-(1->4)-beta-D-GlcNAc)-L-asparaginyl residue (CHEBI:132537)
- H2O [water]: CHEBI:15377; formula H2O, charge 0; SMILES O
- N(4)-(alpha-D-Glc-(1->3)-alpha-D-Glc-(1->3)-alpha-D-Man-(1->2)-alpha-D-Man-(1->2)-alpha-D-Man-(1->3)-[alpha-D-Man-(1->2)-alpha-D-Man-(1->3)-[alpha-D-Man-(1->2)-alpha-D-Man-(1->6)]-alpha-D-Man-(1->6)]-beta-D-Man-(1->4)-beta-D-GlcNAc-(1->4)-beta-D-GlcNAc)-L-asparaginyl-[protein]: GENERIC:14355; reactive part N(4)-(alpha-D-Glc-(1->3)-alpha-D-Glc-(1->3)-alpha-D-Man-(1->2)-alpha-D-Man-(1->2)-alpha-D-Man-(1->3)-[alpha-D-Man-(1->2)-alpha-D-Man-(1->3)-[alpha-D-Man-(1->2)-alpha-D-Man-(1->6)]-alpha-D-Man-(1->6)]-beta-D-Man-(1->4)-beta-D-GlcNAc-(1->4)-beta-D-GlcNAc)-L-Asn residue (CHEBI:59082)
- beta-D-glucose [β-D-glucose]: CHEBI:15903; formula C6H12O6, charge 0; SMILES OC[C@H]1O[C@@H](O)[C@H](O)[C@@H](O)[C@@H]1O
Reaction SMILES (left to right): *N[C@@H](CC(=O)N[C@@H]1O[C@H](CO)[C@@H](O[C@@H]2O[C@H](CO)[C@@H](O[C@@H]3O[C@H](CO[C@H]4O[C@H](CO[C@H]5O[C@H](CO)[C@@H](O)[C@H](O)[C@@H]5O[C@H]5O[C@H](CO)[C@@H](O)[C@H](O)[C@@H]5O)[C@@H](O)[C@H](O[C@H]5O[C@H](CO)[C@@H](O)[C@H](O)[C@@H]5O[C@H]5O[C@H](CO)[C@@H](O)[C@H](O)[C@@H]5O)[C@@H]4O)[C@@H](O)[C@H](O[C@H]4O[C@H](CO)[C@@H](O)[C@H](O)[C@@H]4O[C@H]4O[C@H](CO)[C@@H](O)[C@H](O)[C@@H]4O[C@H]4O[C@H](CO)[C@@H](O)[C@H](O[C@H]5O[C@H](CO)[C@@H](O)[C@H](O[C@H]6O[C@H](CO)[C@@H](O)[C@H](O)[C@H]6O[C@H]6O[C@H](CO)[C@@H](O)[C@H](O)[C@H]6O)[C@H]5O)[C@@H]4O)[C@@H]3O)[C@H](O)[C@H]2NC(C)=O)[C@H](O)[C@H]1NC(C)=O)C(*)=O.[H]O[H]>>*N[C@@H](CC(=O)N[C@@H]1O[C@H](CO)[C@@H](O[C@@H]2O[C@H](CO)[C@@H](O[C@@H]3O[C@H](CO[C@H]4O[C@H](CO[C@H]5O[C@H](CO)[C@@H](O)[C@H](O)[C@@H]5O[C@H]5O[C@H](CO)[C@@H](O)[C@H](O)[C@@H]5O)[C@@H](O)[C@H](O[C@H]5O[C@H](CO)[C@@H](O)[C@H](O)[C@@H]5O[C@H]5O[C@H](CO)[C@@H](O)[C@H](O)[C@@H]5O)[C@@H]4O)[C@@H](O)[C@H](O[C@H]4O[C@H](CO)[C@@H](O)[C@H](O)[C@@H]4O[C@H]4O[C@H](CO)[C@@H](O)[C@H](O)[C@@H]4O[C@H]4O[C@H](CO)[C@@H](O)[C@H](O[C@H]5O[C@H](CO)[C@@H](O)[C@H](O[C@H]6O[C@H](CO)[C@@H](O)[C@H](O)[C@H]6O)[C@H]5O)[C@@H]4O)[C@@H]3O)[C@H](O)[C@H]2NC(C)=O)[C@H](O)[C@H]1NC(C)=O)C(*)=O.OC[C@H]1O[C@@H](O)[C@H](O)[C@@H](O)[C@@H]1O
Status: approved, chemically balanced.

Enzymes curated in Swiss-Prot (7 proteins, 7 organisms):
- Homo sapiens (Human): MOGS (Q13724; physiological direction left-to-right; experimental; PMID:7635146)
- Rattus norvegicus (Rat): Mogs (O88941; physiological direction left-to-right; experimental; PMID:1885588)
- Saccharomyces cerevisiae (strain ATCC 204508 / S288c) (Baker's yeast): CWH41 (P53008; experimental; PMID:23536181)
- Arabidopsis thaliana (Mouse-ear cress): GCS1 (F4HTM3)
- Caenorhabditis elegans: mogs-1 (Q19426; by similarity)
- Mus musculus (Mouse): Mogs (Q80UM7; physiological direction left-to-right; by similarity)
- Schizosaccharomyces pombe (strain 972 / ATCC 24843) (Fission yeast): SPAC6G10.09 (O14255)

Literature: PMID:7358666, PMID:7014569, PMID:7356331, PMID:7358674, PMID:479161

Enzyme classification: EC 3.2.1.106, mannosyl-oligosaccharide glucosidase
Gene Ontology function: GO:0004573 Glc3Man9GlcNAc2 oligosaccharide glucosidase activity
Cross-references: MetaCyc 3.2.1.106-RXN
Rhea entry RHEA:55988.
